Relations of Homo sapiens PINK1 in Comparative Toxicogenomics Database, through Pathway Commons
This database curates links between chemicals and genes. Its gene-to-gene pairs are inferred by rule, often only because both genes are linked to the same chemical, so the cited papers may not show a direct effect.

PINK1 catalyses a step that precedes the step catalysed by IL1B [PMID 20547144].
PINK1 changes the state of ATP5PF [PMID 15949477, 20547144]; BCL2 [PMID 17136320, 20547144]; BID [PMID 19464277, 20547144, 23660334]; CASP3 [PMID 19464277, 20547144, 23660334, 26884717, 30707903, 32001317]; DNM1L [PMID 19492085]; IL2 [PMID 20547144, 22429591]; MMP2 [PMID 11929863, 17561096, 20547144]; PARP1 [PMID 20547144, 24100277, 30707903]; PRNP [PMID 19697239, 20547144]; PTK2 [PMID 16124896, 17888894, 19464277, 20547144, 22440610, 22710416 and 2 more]; TP53 [PMID 17136320, 20547144, 22886373].
PINK1 controls expression of ATP6V1H [PMID 28366621]; BCL2 [PMID 30707903]; BNIP3 [PMID 37028639]; DNM1L [PMID 24792327]; FTH1 [PMID 35595033]; HMOX1 [PMID 21366594]; LAMP1 [PMID 28366621]; PRKN [PMID 30707903]; SQSTM1 [PMID 28366621]; TFEB [PMID 28366621]; TLR9 [PMID 37028639]; TRAP1 [PMID 21366594]; VDAC1 [PMID 30707903].
PINK1 controls production of reactive oxygen species [PMID 20547144].
PINK1 has its expression controlled by BMAL1 [PMID 30316844]; BNIP3 [PMID 37028639]; CSNK2A1 [PMID 37156403]; HMGA2 [PMID 32866567]; MIR205 [PMID 34078833]; PGAM5 [PMID 37156403]; PRKN [PMID 28673964, 30144575]; TGFB1 [PMID 30165855].
PINK1 is affected by 1,4-benzoquinone [PMID 29567065]; 17beta-estradiol [PMID 30165855]; 2,3,7,8-tetrachlorodibenzodioxine [PMID 20106945, 21632981, 32109520, 34747641]; 4,5,6,7-TETRABROMOBENZOTRIAZOLE [PMID 37156403]; 5-aza-2'-deoxycytidine [PMID 23300844]; Arsenic Trioxide [PMID 27318970, 34896432]; CCCP [PMID 26070385, 27318970, 28673964, 29371327, 29660402, 30734931]; Di-n-octyl phthalate [PMID 34822940]; Fusaric acid [PMID 30582969]; GW 9662 [PMID 27553674]; Glucose [PMID 33962019]; Lactic Acid [PMID 30851411]; N-acetyl-L-cysteine [PMID 29567065]; N-methyl-4-phenylpyridinium [PMID 36078115]; Ophiopogonin D [PMID 35905946]; Resveratrol [PMID 23557933]; Rosiglitazone [PMID 27553674]; Vitamin E [PMID 19244175]; acetaldehyde [PMID 35595033]; antimycin A [PMID 33512557]; aristolochic acid A [PMID 33212167]; azoxystrobin [PMID 33512557]; benzo[a]pyrene [PMID 27901495]; bis(2-ethylhexyl) phthalate [PMID 34822940, 35032567, 37692514]; calcitriol [PMID 16002434].
PINK1 is affected by capsaicin [PMID 36044967]; carnosic acid [PMID 30707903]; chlorpyrifos [PMID 26070385]; chromium(6+) [PMID 30715550, 32866567]; cisplatin [PMID 21858171, 23300844]; coumestrol [PMID 19167446]; cyclosporin A [PMID 27318970, 29567065]; deguelin [PMID 33512557]; deltamethrin [PMID 27553674]; desferrioxamine B [PMID 33962019]; doxorubicin [PMID 26678157, 29729358, 29966675]; ethanol [PMID 35595033]; fenpyroximate [PMID 33512557]; hexadecanoic acid [PMID 32369900]; hydrogen peroxide [PMID 30316844]; lead diacetate [PMID 29660402]; lead(0) [PMID 28903495, 35300571]; manganese(II) chloride [PMID 27913844]; melatonin [PMID 33962019, 37028639]; methylmercury chloride [PMID 28001369]; oleanolic acid [PMID 35690101]; oleic acid [PMID 32369900]; oxidopamine [PMID 30707903]; ozone [PMID 35430440]; paracetamol [PMID 22230336, 25704631].
PINK1 is affected by paraquat [PMID 30144575, 33383311, 37028639]; phytosphingosine [PMID 36334778]; picoxystrobin [PMID 33512557]; piroxicam [PMID 21858171]; polyphenol [PMID 30316844]; pyrimidifen [PMID 33512557]; rotenone [PMID 20464527, 32001317, 32392329, 33512557, 36538285, 37156403]; silibinin [PMID 35595033]; silicon dioxide [PMID 25895662, 36309172]; sodium arsenite [PMID 28589171]; sorafenib [PMID 28673964]; succimer [PMID 26378955]; sulforaphane [PMID 26833863, 31838189]; tebufenpyrad [PMID 33512557]; temozolomide [PMID 31758290]; thapsigargin [PMID 22378314]; thifluzamide [PMID 33512557]; titanium dioxide [PMID 30273564]; trichostatin A [PMID 28542535]; trifloxystrobin [PMID 27853101]; trifluoperazine [PMID 28366621]; tunicamycin [PMID 22378314]; urethane [PMID 28818685]; valproic acid [PMID 23179753, 24935251, 28001369].
PINK1 is in a complex with ATM; FKBP5; PRKN [PMID 19229105].